CDH16: pathway-derived functional interactions
Reactome functional interaction network. Organism: Homo sapiens.

- CDH16 is acted on by [catalysis, same complex, shared input] CTNNB1.
- CDH16 is acted on by [expression control] TFAP2A.
- CDH16 is functionally linked, without direction, to [same complex, shared input] ACTA1, ACTA2, ACTB, ACTBL2, ACTC1, ACTG1, ACTG2, CTNNA2.
- CDH16 is functionally linked, without direction, to [same complex] CTNNA1, CTNNA3, CTNNAL1.
- CDH16 is functionally linked, without direction, to [shared input] CDH1, CDH10, CDH11, CDH12, CDH13, CDH15, CDH17, CDH18, CDH19, CDH20, CDH22, CDH23, CDH24, CDH3, CDH4, CDH5, CDH6, CDH7, CDH8, CDH9, CDHR1, CDHR2, CELSR1, CELSR2, CELSR3, DCHS1, FAT1, FAT2, PCDH1, PCDH10, PCDH11X, PCDH11Y, PCDH12, PCDH15, PCDH20, PCDH7, PCDH8, PCDH9, PCDHA1, PCDHA10, PCDHA11, PCDHA12, PCDHA13, PCDHA2, PCDHA3, PCDHA4, PCDHA5, PCDHA6, PCDHA7, PCDHA8, PCDHA9, PCDHAC1, PCDHAC2, PCDHB1, PCDHB10, PCDHB11, PCDHB12, PCDHB13, PCDHB14, PCDHB15, PCDHB16, PCDHB2, PCDHB3, PCDHB4, PCDHB5, PCDHB6, PCDHB7, PCDHB8, PCDHGA1, PCDHGA10, PCDHGA11, PCDHGA12, PCDHGA2, PCDHGA3, PCDHGA5, PCDHGA6, PCDHGA7, PCDHGA8, PCDHGB1, PCDHGB2, PCDHGB4, PCDHGB6, PCDHGB7, PCDHGC3, PCDHGC4, PCDHGC5.